Regulon: Cobalamin regulon
Species: Vibrio salmonicida LFI1238
Database: RegPrecise 3
Biological process: Cobalamin biosynthesis
Effector: Adenosylcobalamin
Regulator family: RF00174
Regulog: Cobalamin - Vibrionales
Regulator type: RNA regulatory element
Size: 6 genes in 2 operons
Method: comparative genomics reconstruction; positions are relative to the first gene's start codon

Regulated operons:
Operon btuB-COG2102-COG0796
  Element: CTACTATTTCGGCCA... at -277 (score 75.2)
  btuB (VSAL_I2886): Outer membrane vitamin B12 receptor BtuB
  COG2102 (VSAL_I2885): Hypothetical amidotransferase related to B12 salvage
  COG0796 (VSAL_I2884): putative glutamate racemase (EC 5.1.1.3)
Operon btuF-btuC-btuD
  Element: GAATACGGTGAAACT... at -127 (score 29)
  btuF (VSAL_II1074): Vitamin B12 ABC transporter, B12-binding component BtuF
  btuC (VSAL_II1075): Vitamin B12 ABC transporter, permease component BtuC
  btuD (VSAL_II1076): Vitamin B12 ABC transporter, ATPase component BtuD
